MNXR151284: 3,8-divinyl protochlorophyllide a 8-vinyl-reductase (ferredoxin)

Reaction: 2 a reduced ferredoxin [iron-sulfur] cluster + 2 H(+) + 3,8-divinyl protochlorophyllide a = 2 an oxidized ferredoxin [iron-sulfur] cluster + protochlorophyllide a
Mass and charge balanced.
EC numbers: 1.3.7.13 (3,8-divinyl protochlorophyllide a 8-vinyl-reductase (ferredoxin))

The same reaction in each source database:
- MetaCyc RXN-17486: protochlorophyllide a + 2 an oxidized ferredoxin [iron-sulfur] cluster <= 3,8-divinyl protochlorophyllide a + 2 a reduced ferredoxin [iron-sulfur] cluster + 2 H+
